CROT, carnitine O-octanoyltransferase (Homo sapiens)
====================================================

Lipid-related gene in the LIPID MAPS Proteome Database (LMP000800). Gene ID 54677. UniProt Q9UKG9.

Synonyms: COT
Alternate names: peroxisomal carnitine O-octanoyltransferase; peroxisomal carnitine acyltransferase
Map Location: 7q21.1
EC Number: 2.3.1.137
Summary: This gene encodes a member of the carnitine/choline acetyltransferase family. The encoded protein converts 4,8-dimethylnonanoyl-CoA to its corresponding carnitine ester. This transesterification occurs in the peroxisome and is necessary for transport of medium- and long- chain acyl-CoA molecules out of the peroxisome to the cytosol and mitochondria. The protein thus plays a role in lipid metabolism and fatty acid beta-oxidation. Alternatively spliced transcript variants have been described.[provided by RefSeq, Jan 2009]
Catalytic Activity: Octanoyl-CoA + L-carnitine = CoA + L- octanoylcarnitine.
Function: Beta-oxidation of fatty acids. The highest activity concerns the C6 to C10 chain length substrate. Converts the end product of pristanic acid beta oxidation, 4,8-dimethylnonanoyl- CoA, to its corresponding carnitine ester.
Pathway: Lipid metabolism; fatty acid beta-oxidation.
Similarity: Belongs to the carnitine/choline acetyltransferase family.
Subcellular Location: Peroxisome .
Subunit: Monomer.
KEGG pathways: Peroxisome
Reactome pathways: Beta-oxidation of pristanoyl-CoA; Peroxisomal lipid metabolism
GO function: carnitine O-octanoyltransferase activity (IDA); receptor binding (IPI)
GO process: carnitine metabolic process (ISS); cellular lipid metabolic process (TAS); coenzyme A metabolic process (ISS); fatty acid beta-oxidation (IDA); fatty acid beta-oxidation using acyl-CoA oxidase (TAS); fatty acid metabolic process (IMP); fatty acid transport (IEA); generation of precursor metabolites and energy (IDA); medium-chain fatty acid metabolic process (IDA); small molecule metabolic process (TAS)
GO component: intracellular membrane-bounded organelle (IDA); mitochondrion (IEA); peroxisomal matrix (TAS); peroxisome (IDA)
Domains: Acyltransferase ChoActase/COT/CPT